Gq/11-activated pathways in maladaptive hypertrophy
Protein kinase cascades in the regulation of cardiac hypertrophy. Gerald W. Dorn, et al. J Clin Invest. 2005 Mar 1;115(3):527-537. PMC1052008, F2

Gq/11-activated pathways in maladaptive hypertrophy. (A) Calcineurin/NFAT pathway. Hypertrophic stimuli, acting via the α subunit of Gq or G11, recruit PLCβ to the membrane, where it hydrolyses phosphatidylinositol 4,5 bisphosphate (PIP2), releasing inositol 1,4,5-triphosphate (IP3) and diacylglycerol (DAG). IP3 binds to receptors in the sarcoplasmic reticulum (SR), releasing calcium. The increase in cytosolic [Ca2+], together with calmodulin, activates the protein phosphatase calcineurin. Calcineurin dephosphorylates several residues in the amino-terminal region of the transcription factor NFAT, allowing it to translocate to the nucleus and activate transcription of hypertrophic response genes. (B) PKCs. Activation of PKC isoforms is accomplished by the IP3-mediated release of calcium from the SR together with DAG (classical isoforms), whereas the so-called novel isoforms are activated by DAG alone. See text for details of the roles of the various PKC isoforms in hypertrophy. One PKC-regulated pathway not discussed is that leading to the inhibition of a subset of histone deacetylases (HDACs 5 and 9) that appear to specifically regulate cellular hypertrophy. In this pathway, one or more PKC isoforms activate another protein kinase, PKD, that then phosphorylates the HDAC, leading to its export from the nucleus and, thus, inactivation. This pathway is the subject of a review in this series ().
